Pathway: dimethylallyl diphosphate biosynthesis
Organism: Francisella tularensis subsp. novicida (strain ATCC 15482 / CCUG 33449 / U112)

Class: Isoprenoid biosynthesis

Sub-pathway: dimethylallyl diphosphate from (2E)-4-hydroxy-3-methylbutenyl diphosphate
Step 1 of 1: 4-hydroxy-3-methylbut-2-enyl diphosphate reductase, gene ispH (FTN_0348), UniProt A0Q4T9, EC 1.17.7.4
  isopentenyl diphosphate + 2 oxidized [2Fe-2S]-[ferredoxin] + H2O = (2E)-4-hydroxy-3-methylbut-2-enyl diphosphate + 2 reduced [2Fe-2S]-[ferredoxin] + 2 H(+) [RHEA:24488]
  dimethylallyl diphosphate + 2 oxidized [2Fe-2S]-[ferredoxin] + H2O = (2E)-4-hydroxy-3-methylbut-2-enyl diphosphate + 2 reduced [2Fe-2S]-[ferredoxin] + 2 H(+) [RHEA:24825]
  Cofactors: [4Fe-4S] cluster
  Evidence for the pathway: by sequence model
